FOXO3 (forkhead box O3) (part 1 of 2)
Homo sapiens, CollecTRI2

Regulator class: DNA-binding transcription factor
Content: signed links from curated resources and from text mining of abstracts (ExTRI2); counts in brackets are statements of an increase or a decrease

Activated targets (304):
- ABCA1: ExTRI2 (2 up, 0 down); PMID 34608806, 26009010, 27343431
- ABCB1: ExTRI2, GEREDB, DoRothEA_A (12 up, 3 down); PMID 18347152, 35753429, 30623608, 32222024, 27888107, 26874277, 27284014, 29340049 and 3 more
- ABCC1: ExTRI2; PMID 32606732
- ADAMTS5: ExTRI2; PMID 34891040
- AGK (acylglycerol kinase): ExTRI2 (2 up, 0 down); PMID 25960215
- AKT1: ExTRI2 (8 up, 1 down); PMID 20808831, 18644865, 18249169, 31488102, 29602130, 29896118, 21098579, 18799725
- AKT2: ExTRI2; PMID 35887001
- ALPP: ExTRI2; PMID 32920731
- AMPD3 (adenosine monophosphate deaminase 3): ExTRI2; PMID 38032735
- ANGPT2: ExTRI2, TFactS; PMID 16100571
- ANXA3: ExTRI2 (2 up, 0 down); PMID 28889023, 26448817
- APC: ExTRI2; PMID 36252111
- AQP4: ExTRI2 (3 up, 0 down); PMID 24174672, 35088218, 34715591
- AR: ExTRI2, HTRI, TRRUST, DoRothEA_A (7 up, 0 down); PMID 17522055, 16061480, 18687691, 37998335
- ARC: NTNU Curated (2 up, 0 down); PMID 23382383
- ARG1: ExTRI2; PMID 21843082
- ATG12: ExTRI2 (2 up, 0 down); PMID 7209341, 19696026, 34475505, 28889023, 33146789, 27107699, 24871856
- ATG14: ExTRI2; PMID 28889023
- ATG3: ExTRI2; PMID 35338124
- ATG4B: ExTRI2; PMID 28705935, 31316176
- ATG5: ExTRI2 (3 up, 0 down); PMID 25961287, 33146789, 35338124, 31316176, 33734029
- ATG7: ExTRI2 (3 up, 0 down); PMID 32629000, 29593330, 32910538, 30945454
- ATG9A: ExTRI2; PMID 28705935
- ATM: ExTRI2, GEREDB, NTNU Curated (7 up, 1 down); PMID 18344987, 18424439, 37629008, 28232890, 34973534, 35663228, 37231173
- ATP8A1: TFactS; PMID 12351634
- ATR: ExTRI2; PMID 28778953
- AXIN2: ExTRI2; PMID 24489983
- BAK1: ExTRI2 (2 up, 0 down); PMID 37517685, 16861905
- BAX: ExTRI2 (10 up, 6 down); PMID 31074088, 35283423, 38168566, 37024063, 28585698, 27892697, 24550650, 32198125 and 8 more
- BBC3: ExTRI2, TRRUST, TFactS (64 up, 10 down); PMID 21654193, 16801400, 23056511, 19965665, 29938591, 3919617, 21835778, 28554130 and 53 more
- BCL10: ExTRI2; PMID 22474286
- BCL2: ExTRI2 (7 up, 5 down); PMID 30778283, 26470730, 24550650, 23568341, 33412391, 11994454, 11050388, 29602130 and 10 more
- BCL2L11: ExTRI2, TRRUST, TFactS, SIGNOR, GEREDB, NTNU Curated, DoRothEA_A (180 up, 42 down); PMID 21654193, 15674333, 12913110, 14981546, 19690465, 19623194, 17618288, 16373335 and 183 more
- BCL6: ExTRI2, HTRI, TRRUST, NTNU Curated, DoRothEA_A (6 up, 0 down); PMID 18226221, 15509806, 36718644, 18035477
- BECN1: ExTRI2 (8 up, 0 down); PMID 7209341, 29019932, 34475505, 28889023, 33146789, 22006269, 28295288, 28705935 and 3 more
- BID: ExTRI2 (2 up, 0 down); PMID 37024063, 34363438
- BMF: ExTRI2 (2 up, 0 down); PMID 27035620
- BMI1: ExTRI2; PMID 37700157, 31672029
- BMP2: ExTRI2; PMID 36986573
- BMP4: TFactS; PMID 16100571
- BNIP3: ExTRI2 (21 up, 1 down); PMID 27035659, 33879840, 25429139, 27694219, 30173922, 28704726, 7209341, 24835079 and 25 more
- BNIP3L (BCL2 interacting protein 3 like): ExTRI2, TFactS, DoRothEA_A (6 up, 2 down); PMID 12351634, 28006775, 16166289, 25323477, 18158893
- BRCA1 (BRCA1 DNA repair associated): ExTRI2 (3 up, 0 down); PMID 36500714
- BRIP1: ExTRI2 (4 up, 0 down); PMID 36500714
- BSG: ExTRI2; PMID 33654226
- CASC11: ExTRI2; PMID 31537383
- CASC9: ExTRI2 (2 up, 0 down); PMID 34619168
- CASP3: ExTRI2, GEREDB (6 up, 4 down); PMID 20211690, 19807657, 32353423, 23948278, 32198125, 35501612, 19355923, 32993961 and 6 more
- CASP7 (caspase 7): ExTRI2 (2 up, 0 down); PMID 26392551, 27698266
- CASP8: ExTRI2, GEREDB (6 up, 1 down); PMID 19807657, 22493319, 14551207
- CAT: ExTRI2, GEREDB, NTNU Curated, DoRothEA_A (38 up, 11 down); PMID 18772130, 18195003, 24630930, 29286118, 35488328, 37304466, 27731402, 25647160 and 43 more
- CAV1: ExTRI2 (5 up, 2 down); PMID 23580232, 24047697
- CBLB: ExTRI2, TFactS, DoRothEA_A (3 up, 0 down); PMID 12351634, 37722527
- CBS: ExTRI2 (2 up, 0 down); PMID 30010047
- CCL20: ExTRI2; PMID 29411515
- CCL5: ExTRI2 (2 up, 0 down); PMID 32516026
- CCN2: ExTRI2 (2 up, 0 down); PMID 20018872
- CCNA1: ExTRI2 (3 up, 0 down); PMID 22718346
- CCNG2: ExTRI2, HTRI, TFactS, NTNU Curated, DoRothEA_A (8 up, 0 down); PMID 18226221, 14966295, 16493026, 1235163414966295, 21532621, 37517685, 24493314, 19502585
- CD44: ExTRI2 (3 up, 0 down); PMID 27893718, 28507102
- CD55: TFactS; PMID 12351634
- CD86: ExTRI2; PMID 31921181
- CDC25C: ExTRI2; PMID 34771123
- CDH1: ExTRI2, NTNU Curated (6 up, 3 down); PMID 21138866, 35902730, 24994714, 31074088, 21777391
- CDK1: ExTRI2 (2 up, 0 down); PMID 34771123, 23064420
- CDK6: ExTRI2; PMID 30518851
- CDKN1A: ExTRI2, GEREDB, NTNU Curated, DoRothEA_A (39 up, 6 down); PMID 18312651, 16908841, 20671123, 18005957, 21249150, 24215867, 24766860, 37672319 and 41 more
- CDKN1B: ExTRI2, IntAct, SIGNOR, GEREDB, NTNU Curated (67 up, 22 down); PMID 18393360, 14981546, 10783894, 19911116, 19244250, 18787071, 19168439, 11094066 and 77 more
- CDKN2B: ExTRI2, TRRUST, TFactS, DoRothEA_A (6 up, 0 down); PMID 19419955, 17873901, 20729811, 16908841, 31197106, 28729699
- CDKN2D: ExTRI2, TFactS, DoRothEA_A (4 up, 0 down); PMID 17873901, 29761857, 34287851, 28729699
- CEBPA: ExTRI2; PMID 38043828
- CEBPB: ExTRI2 (2 up, 0 down); PMID 25539728, 38043828
- CFLAR: ExTRI2, NTNU Curated; PMID 18391984, 26392551
- CIITA: ExTRI2; PMID 31509237
- CITED2: ExTRI2, TFactS, SIGNOR, DoRothEA_A (9 up, 0 down); PMID 18158893, 17353275, 21159781, 29695725
- COL11A2: ExTRI2; PMID 28585698
- COL2A1: ExTRI2 (3 up, 0 down); PMID 37981220, 34891040
- COP1: ExTRI2; PMID 36258021
- CTSL: ExTRI2, GEREDB (4 up, 0 down); PMID 19221466, 27127880
- CTSV: ExTRI2; PMID 24871856
- CXCL12: ExTRI2, CytReg (2 up, 0 down); PMID 25453873
- CXCL16: ExTRI2 (3 up, 0 down); PMID 34487815
- CXCR4: TFactS; PMID 16100571
- CYB5R3: ExTRI2 (2 up, 0 down); PMID 24450884
- DAAM1: TFactS; PMID 12351634
- DCTN6: ExTRI2 (39 up, 8 down); PMID 37197981, 11994454, 21092744, 25498792, 18593906, 21893017, 16680151, 27685445 and 40 more
- DDIT4: ExTRI2; PMID 21094144
- DICER1: ExTRI2; PMID 28436938
- DIO2 (iodothyronine deiodinase 2): SIGNOR (2 up, 0 down); PMID 20978344
- DKK1 (dickkopf Wnt signaling pathway inhibitor 1): ExTRI2, TFactS (2 up, 0 down); PMID 16100571, 33613114
- DST: TFactS; PMID 12351634
- DUSP6: ExTRI2, DoRothEA_A; PMID 34532120
- EGFR: ExTRI2 (3 up, 2 down); PMID 37629008, 35228068, 29749454
- EIF2AK3: ExTRI2 (4 up, 0 down); PMID 31312024, 37160584, 35387352, 32615282
- EIF4EBP1: ExTRI2; PMID 21094144
- EOMES: ExTRI2 (2 up, 0 down); PMID 27742544
- ERBB3: ExTRI2 (3 up, 0 down); PMID 21385943, 21368164, 22579651
- ERRFI1: ExTRI2; PMID 23746120
- ESR1: ExTRI2, TFactS, NTNU Curated, DoRothEA_A (11 up, 5 down); PMID 17575143, 24062311, 16807346, 16809346, 15367686, 23967095, 24463007, 21602804 and 8 more
- ESR2: ExTRI2; PMID 35344811
- EZH1: ExTRI2; PMID 31571328
- FANCD2: ExTRI2; PMID 35901928
- FAS: ExTRI2 (3 up, 3 down); PMID 23580232, 35354250, 26392551, 26098777, 30628514
- FASLG: ExTRI2, TRRUST, SIGNOR, GEREDB, NTNU Curated, DoRothEA_A (28 up, 11 down); PMID 11756562, 10102273, 20671123, 20051626, 19690465, 20371612, 15895074, 29350814 and 29 more
- FBXO32: ExTRI2, HTRI, SIGNOR, GEREDB, DoRothEA_A (43 up, 10 down); PMID 18226221, 15109499, 21798082, 18644837, 15781459, 28246104, 28930190, 35947892 and 44 more
- FGFR2: ExTRI2; PMID 21368164
- FOS: ExTRI2; PMID 25539728
- FOXG1: ExTRI2; PMID 37700157
- FOXO1 (forkhead box O1): ExTRI2, TFactS, GEREDB, NTNU Curated, DoRothEA_A (10 up, 2 down); PMID 19244250, 18202312, 19690465, 21109483, 33146789, 25546383, 22931788, 29131261 and 1 more
- FOXO3: IntAct, SIGNOR (2 up, 0 down); PMID 20072126, 22848740
- FOXO4: ExTRI2, TFactS, GEREDB (5 up, 0 down); PMID 19244250, 21109483
- FOXP3: ExTRI2, IntAct, NTNU Curated (5 up, 0 down); PMID 20467422, 20439537, 20603315, 30513302, 38053992, 21168774
- FSHB: ExTRI2; PMID 23322722
- FXYD3: TFactS; PMID 12351634
- GABARAPL1: ExTRI2 (2 up, 0 down); PMID 19696026, 25323477, 22006269, 35201430, 29580989
- GADD45A: ExTRI2, TFactS, GEREDB, NTNU Curated, DoRothEA_A (20 up, 1 down); PMID 11964479, 12048180, 15721278, 18845647, 21835778, 3919617, 22430142, 24215867 and 10 more
- GALT: ExTRI2, TRRUST, SIGNOR, GEREDB, DoRothEA_A (6 up, 0 down); PMID 17975019
- GH1 (growth hormone 1): ExTRI2; PMID 6551107
- GLUL: ExTRI2 (3 up, 0 down); PMID 22854812, 26455863, 22820375
- GNG7: ExTRI2; PMID 37588187
- GPT: ExTRI2; PMID 29531813
- GPX1: ExTRI2 (2 up, 1 down); PMID 20679398, 25186470, 31877550
- GRB14: TFactS; PMID 12351634
- GSK3B: ExTRI2 (2 up, 1 down); PMID 35795985, 34589270, 21978520
- GTF2I: TFactS; PMID 12351634
- GULP1 (GULP PTB domain containing engulfment adaptor 1): ExTRI2; PMID 37573356
- GYPA (glycophorin A (MNS blood group)): ExTRI2; PMID 23915976
- HBG1: ExTRI2 (2 up, 0 down); PMID 29884740
- HBP1: ExTRI2, TFactS, DoRothEA_A (2 up, 1 down); PMID 12351634, 30538293
- HCFC1R1: ExTRI2; PMID 34302919
- HDAC4: ExTRI2; PMID 36628205
- HDAC6: ExTRI2; PMID 25516595
- HDAC8: ExTRI2; PMID 32315388
- HMGB1: ExTRI2; PMID 34880642
- HMGCR: TFactS; PMID 16100571
- HMOX1: ExTRI2 (5 up, 0 down); PMID 35784335, 37890842, 26814705, 22829911, 22986347
- HOXA5: TFactS; PMID 16100571
- HPGD: TFactS; PMID 12351634
- HSP90AA1: ExTRI2 (2 up, 0 down); PMID 36270475
- HSPA1A (heat shock protein family A (Hsp70) member 1A): ExTRI2, GEREDB; PMID 15784720, 27306326, 30259391
- ID2: TFactS; PMID 16100571
- IDH1: SIGNOR (4 up, 0 down); PMID 25648147
- IDO1: ExTRI2; PMID 21843082
- IGF1R: ExTRI2 (3 up, 2 down); PMID 21368164, 32142859, 28952285, 31312023
- IGFBP1: ExTRI2 (7 up, 0 down); PMID 27057199, 30209296, 29073599, 10913147, 10973497
- IGFBP3: ExTRI2, NTNU Curated (2 up, 0 down); PMID 16690749
- IL10: ExTRI2 (4 up, 2 down); PMID 31921181, 34101754, 34122406, 8681096, 36252111
- IL23R: ExTRI2; PMID 31645142
- IL33 (interleukin 33): ExTRI2; PMID 36252111
- IL34 (interleukin 34): ExTRI2; PMID 36252111
- INSR: ExTRI2; PMID 21368164
- IRS2: ExTRI2, IntAct, NTNU Curated (3 up, 1 down); PMID 27451907, 21933986, 22563476, 20371624
- ISYNA1: ExTRI2 (2 up, 0 down); PMID 32003441
- ITGA5: ExTRI2 (3 up, 0 down); PMID 35008379
- ITGAM: ExTRI2; PMID 23915976
- ITGB1 (integrin subunit beta 1): ExTRI2 (2 up, 0 down); PMID 26370108
- IVNS1ABP: ExTRI2; PMID 37517685
- JAK1: TFactS, DoRothEA_A (2 up, 0 down); PMID 12351634
- KAT7: ExTRI2; PMID 34880642
- KDR: TFactS; PMID 16100571
- KHDRBS1: ExTRI2; PMID 28889023
- KL: ExTRI2; PMID 31400753
- KLF4: ExTRI2, TFactS, DoRothEA_A (2 up, 1 down); PMID 18375530, 32717360, 35401817
- KLK3: ExTRI2; PMID 18687691
- LCN2: ExTRI2 (2 up, 0 down); PMID 19056725
- LINC01480: ExTRI2 (3 up, 0 down); PMID 36934544
- LMOD1: ExTRI2; PMID 30444878
- LRRK2: ExTRI2; PMID 35998231
- LUM: ExTRI2; PMID 31861249
- MAP1LC3A: ExTRI2 (7 up, 0 down); PMID 28330873, 27035659, 18054315, 33146789, 19799812, 24769729, 25186470, 19221466 and 3 more
- MAP1LC3B: ExTRI2 (5 up, 1 down); PMID 26186945, 29580989, 25043686, 28295288, 18367868
- MEF2A: ExTRI2 (3 up, 0 down); PMID 27698266
- METTL14: ExTRI2; PMID 34332039
- MIR145: ExTRI2; PMID 30871066
- MIR338: ExTRI2; PMID 33262463
- MIR34A: ExTRI2 (2 up, 0 down); PMID 28250026
- MIR34B (microRNA 34b): ExTRI2 (10 up, 0 down); PMID 25647415, 36775374, 33941868, 21329882, 33649241, 29893976
- MIR34C: ExTRI2; PMID 25647415
- MMP10: TFactS; PMID 16100571
- MMP13: ExTRI2 (8 up, 0 down); PMID 29326312, 19564415, 32764573, 34891040
- MMP2: ExTRI2 (3 up, 2 down); PMID 26494002, 21965295, 32626656, 29326312, 30798853
- MMP9: ExTRI2 (5 up, 2 down); PMID 27633065, 32626656, 23636809, 33692860, 19564415, 33377649
- MSR1: ExTRI2 (2 up, 0 down); PMID 17452451
- MSRA: ExTRI2, GEREDB (2 up, 0 down); PMID 19747232, 23022493, 28962208
- MST1: ExTRI2 (2 up, 0 down); PMID 25168380, 32320827, 37727684
- MXD1: ExTRI2 (2 up, 0 down); PMID 17452451
- MXI1: ExTRI2 (4 up, 0 down); PMID 17452451
- MYOD1: ExTRI2, TFactS, SIGNOR (6 up, 0 down); PMID 18854138, 37681900
- MYOG: ExTRI2 (2 up, 0 down); PMID 37681900
- NANOG: ExTRI2 (2 up, 1 down); PMID 35401817, 26229077, 29880481
- NEUROD4: ExTRI2; PMID 6551107
- NGF (nerve growth factor): ExTRI2; PMID 17992191
- NOS2: ExTRI2, GEREDB, NTNU Curated (2 up, 2 down); PMID 16687394, 24098703
- NOX1 (NADPH oxidase 1): ExTRI2; PMID 19293636
- NOX4: ExTRI2 (4 up, 0 down); PMID 36380623, 35750775
- NR2C2: ExTRI2, NTNU Curated (5 up, 0 down); PMID 18388194
- OGT: TFactS; PMID 12351634
- OTUD1: ExTRI2; PMID 30100102
- PAWR: ExTRI2 (4 up, 0 down); PMID 29330285, 26913603
- PCK2 (phosphoenolpyruvate carboxykinase 2, mitochondrial): ExTRI2 (2 up, 0 down); PMID 10913147
- PDGFB: TFactS; PMID 16100571
- PDGFRA: ExTRI2 (2 up, 0 down); PMID 28848093, 28903387
- PDK1 (pyruvate dehydrogenase kinase 1): ExTRI2 (2 up, 0 down); PMID 37629008
- PDK4: ExTRI2, NTNU Curated; PMID 15047604, 22489168
- PF4: ExTRI2 (2 up, 0 down); PMID 32516026
- PFKFB3: ExTRI2; PMID 35810663
- PGK1: ExTRI2; PMID 33940159
- PHLPP1: ExTRI2 (2 up, 0 down); PMID 29775231
- PIK3CA: ExTRI2, TRRUST, TFactS, DoRothEA_A (4 up, 0 down); PMID 19299143, 18644865, 22931788
- PINK1: ExTRI2, TFactS, DoRothEA_A (11 up, 1 down); PMID 19276113, 34288093, 34475505, 34655600, 32467173, 28914586, 21159781, 28587718 and 4 more
- PMAIP1: ExTRI2 (7 up, 2 down); PMID 30172026, 16888645, 23828551, 25714024, 32335049, 31367332, 24712562, 33613771 and 3 more
- PNRC1: TFactS; PMID 12351634
- POLD1: ExTRI2; PMID 26850462
- POU1F1: ExTRI2; PMID 6551107
- POU5F1: ExTRI2 (3 up, 0 down); PMID 32030510
- PPARG: ExTRI2; PMID 38043828
- PPARGC1A: ExTRI2, TFactS, GEREDB, NTNU Curated (7 up, 2 down); PMID 17390079, 20547753, 19324885, 28286268, 21617847, 22561699, 37670201, 25979314 and 2 more
- PPM1F: ExTRI2; PMID 35709892
- PRDX2: ExTRI2; PMID 19151395
- PRDX3: ExTRI2, NTNU Curated, DoRothEA_A (17 up, 1 down); PMID 18195003, 26622517, 21562855, 29876982, 25162939
- PRKDC: ExTRI2 (2 up, 0 down); PMID 37629008
- PTEN (phosphatase and tensin homolog): ExTRI2 (11 up, 2 down); PMID 24215867, 27210502, 32353423, 36653180, 23392169, 19587525, 29523760, 31074088 and 2 more
- PTGS1: ExTRI2; PMID 37517685
- PTGS2: ExTRI2 (3 up, 1 down); PMID 37517685, 23636809, 26968210
- RAB7B (RAB7B, member RAS oncogene family): ExTRI2 (2 up, 0 down); PMID 24769729
- RAD50: ExTRI2 (4 up, 0 down); PMID 36500714
- RB1 (RB transcriptional corepressor 1): ExTRI2; PMID 11884591
- RBL2: ExTRI2, TFactS, SIGNOR, DoRothEA_A (6 up, 0 down); PMID 16493026, 11884591, 26574435
- RBM47: ExTRI2; PMID 35338124
- RHOB: ExTRI2 (5 up, 0 down); PMID 24085402
- RNF123 (ring finger protein 123): ExTRI2; PMID 29717119
- RRM2B (ribonucleotide reductase regulatory TP53 inducible subunit M2B): ExTRI2; PMID 24947616
- RUNX1: ExTRI2; PMID 19494111
- RUNX2: ExTRI2, NTNU Curated (5 up, 1 down); PMID 21713995, 28975701, 31193232, 34891040
- S1PR2 (sphingosine-1-phosphate receptor 2): ExTRI2; PMID 29100348
- SAT1: TFactS; PMID 12351634
- SATB1: TFactS; PMID 12351634
- SCP2: ExTRI2; PMID 14563822
- SDC2: ExTRI2, NTNU Curated (8 up, 1 down); PMID 22550000, 28031321
- SERPINE1: ExTRI2, GEREDB, NTNU Curated (4 up, 0 down); PMID 19608644
- SERPINE2: NTNU Curated; PMID 19608644
- SESN2: ExTRI2 (2 up, 0 down); PMID 25802279
- SESN3 (sestrin 3): ExTRI2, NTNU Curated (5 up, 0 down); PMID 23801966, 27466818, 31591479, 22349704
- SETD2: ExTRI2; PMID 32619406
- SFRP1 (secreted frizzled related protein 1): TFactS; PMID 19896444
- SFRP2: TFactS; PMID 19896444
- SIRT1: ExTRI2, TRRUST, NTNU Curated, DoRothEA_A (15 up, 2 down); PMID 23525956, 23262029, 15604409, 22219356, 31396850, 26814705, 27687729, 35907249 and 6 more
- SIRT2 (sirtuin 2): TFactS; PMID 19896444
- SIRT6: ExTRI2, TRRUST (14 up, 1 down); PMID 20816089, 34122724, 32124950, 31004738, 31321952, 31149050, 23603907, 26657850
- SLC39A4: ExTRI2; PMID 38217540
- SMAD4: TFactS; PMID 12351634
- SMAD7: ExTRI2; PMID 37416778, 31085559
- SNAI2: ExTRI2; PMID 35271390
- SNCA: ExTRI2; PMID 24158851
- SOCS3: ExTRI2, NTNU Curated (3 up, 0 down); PMID 17609438, 24962339, 21458454
- SOD1: ExTRI2 (3 up, 0 down); PMID 25655933, 31877550
- SOD2: ExTRI2, TFactS, DoRothEA_A (62 up, 16 down); PMID 15674333, 12239572, 15308628, 23857333, 19168439, 21705328, 22139133, 33029813 and 71 more
- SOST: TFactS; PMID 19896444
- SOX2: ExTRI2 (3 up, 3 down); PMID 34795388, 35475476, 27448972, 32030510, 35401817
- SOX9: ExTRI2; PMID 34891040
- SPHK1: ExTRI2; PMID 34051800
- SPON1: ExTRI2; PMID 37416778
- SPRY2: ExTRI2 (5 up, 3 down); PMID 34786052, 35915222, 23624922, 35405317, 30691517, 34372904
- SRC: ExTRI2 (2 up, 0 down); PMID 37629008
- SREBF1: ExTRI2 (2 up, 0 down); PMID 31729980
- STAB1: TFactS; PMID 16100571
- STAT3: ExTRI2; PMID 25539728
- STK11: ExTRI2, SIGNOR, NTNU Curated, DoRothEA_A (4 up, 2 down); PMID 22848740, 22412893, 27513844
- STYX: ExTRI2; PMID 35870701
- TACR1: ExTRI2; PMID 37953564
- TANK: ExTRI2; PMID 18032780
- TDP2: ExTRI2; PMID 18032780
- TGFB1: ExTRI2 (7 up, 0 down); PMID 35784335, 30036874, 21436588, 30971739, 21843082
- TGFB2: ExTRI2, GEREDB (2 up, 0 down); PMID 12011061
- TGIF1: ExTRI2; PMID 25791921, 25537191
- TH: ExTRI2; PMID 19285077
- TLE4: TFactS; PMID 12351634
- TLR4: ExTRI2; PMID 35618937
- TMEFF2: TFactS; PMID 19896444
- TNC: ExTRI2 (2 up, 0 down); PMID 32003441
- TNFAIP8: TFactS; PMID 12351634
- TNFRSF10A: ExTRI2; PMID 23732517
- TNFRSF10B: ExTRI2 (3 up, 0 down); PMID 23732517, 25927855, 28415690
- TNFRSF1A: ExTRI2, NTNU Curated (2 up, 0 down); PMID 19473970
- TNFRSF1B: ExTRI2, GEREDB, NTNU Curated; PMID 19473970
- TNFSF10: ExTRI2, TRRUST, TFactS, IntAct, CytReg, NTNU Curated, DoRothEA_A (26 up, 6 down); PMID 23630076, 12351634, 27451907, 12750477, 30172026, 22159760, 27840901, 23828551 and 17 more
- TP63: ExTRI2; PMID 36700826
- TRADD: ExTRI2; PMID 23982205
- TRDMT1: ExTRI2; PMID 26814705
- TRIM63: ExTRI2, SIGNOR (32 up, 7 down); PMID 21798082, 28246104, 35947892, 28930190, 27049128, 18644837, 24920680, 26448817 and 31 more
- TRIM69: ExTRI2; PMID 30844644
